Reaction: 1-4,7,10,13,16,19-docosahexaenoyl-2-5,8,11,14,17-eicosapentaenoyl-sn-glycerol-3-phosphate + choline = Phosphatidylcholine(22:6(4Z,7Z,10Z,13Z,16Z,19Z)/20:5(5Z,8Z,11Z,14Z,17Z)) + H2O
Not balanced or not checked.
Compounds:
- 1-4,7,10,13,16,19-docosahexaenoyl-2-5,8,11,14,17-eicosapentaenoyl-sn-glycerol-3-phosphate (MNXM1093592; biggM:pa226n3205n3)
- choline (MNXM90; chebi:15354), C5H14NO, charge 1, SMILES C[N+](C)(C)CCO
- Phosphatidylcholine(22:6(4Z,7Z,10Z,13Z,16Z,19Z)/20:5(5Z,8Z,11Z,14Z,17Z)) (MNXM1093821; biggM:pc226n3205n3)
- H2O (WATER; mnx:WATER), H2O, charge 0, SMILES [H]O[H]

The same reaction in each source database:
- BiGG: Choline C5H14NO + H+ + 1-4,7,10,13,16,19-docosahexaenoyl-2-5,8,11,14,17-eicosapentaenoyl-sn-glycerol-3-phosphate = H2O H2O + Phosphatidylcholine(22:6(4Z,7Z,10Z,13Z,16Z,19Z)/20:5(5Z,8Z,11Z,14Z,17Z))

Names: Phospholipase D (22:6(4Z,7Z,10Z,13Z,16Z,19Z)/20:5(5Z,8Z,11Z,14Z,17Z)) (phosphatidylcholine)

Source identifiers: BiGG PLDPC_DHA_EPA_c
MetaNetX MNXR162095
